CMP-3-deoxy-D-manno-octulosonate biosynthesis in Escherichia coli O157:H7 (strain EC4115 / EHEC)

Class: Nucleotide-sugar biosynthesis

Sub-pathway: CMP-3-deoxy-D-manno-octulosonate from 3-deoxy-D-manno-octulosonate and CTP
Step 1 of 1: 3-deoxy-manno-octulosonate cytidylyltransferase, gene kdsB (ECH74115_1079), UniProt B5YT52, EC 2.7.7.38
  3-deoxy-alpha-D-manno-oct-2-ulosonate + CTP = CMP-3-deoxy-beta-D-manno-octulosonate + diphosphate [RHEA:23448]
  Location: Cytoplasm
  Evidence for the pathway: by sequence model
